K03384
KEGG ortholog K03384

## Pathways
* Chlorocyclohexane and chlorobenzene degradation
* Fluorobenzoate degradation
* Toluene degradation
* Polycyclic aromatic hydrocarbon degradation
* Naphthalene degradation
* Aminobenzoate degradation

## Functional classification
* Enzymes > 1. Oxidoreductases > 1.14  Acting on paired donors with incorporation of molecular oxygen > 1.14.12  With NADH or NADPH as one donor, and incorporation of two atoms of oxygen into the other donor > 1.14.12.-
